Pathway figure: Resveratrol Rescue Indoxyl Sulfate-Induced Deterioration of Osteoblastogenesis via the Aryl Hydrocarbon Receptor /MAPK Pathway
Paper: Resveratrol Rescue Indoxyl Sulfate-Induced Deterioration of Osteoblastogenesis via the Aryl Hydrocarbon Receptor /MAPK Pathway. Wen-Chih Liu, et al. Int J Mol Sci. 2020 Oct;21(20):7483. PMC7589702
Automatic matches of the figure's words to Homo sapiens gene names (unchecked): AHR, ARNT, MAPK3, MAPK1, UNK, RUNX2

Caption: AhR downstream pathway in the cytoplasm. (A) ① IS can activate the classic function of AhR, increasing the expression of target proteins such as CYP1A1 and CYP1B1. ② IS can inhibit the phosphorylation of ERK and p38 MAPK through the AhR pathway in the cytoplasm. The binding of IS to AhR initiates a cytoplasmic signaling pathway that inhibits the phosphorylation of ERK and p38 MAPK, which then reduces the expression of Runx2 to impede osteoblast differentiation. (B) ① RSV, an AhR antagonist, blocks the activation of AhR and then diminishes the expression of CYP1A1 and CYP1B1. ② RSV can restore the reduction in ERK and p38 MAPK phosphorylation due to IS and then ameliorate the expression of Runx2 to promote osteoblast differentiation. P in red circle means phosphorylation of the substance. Upward red arrow indicates increase. Downward red arrow indicates decrease. Dotted blue or red arrow indicates weakened.
